Roles of TSP-1 in diverse pathological processes
The Roles of Thrombospondins in Hemorrhagic Stroke. Xuan Wu, et al. Biomed Res Int. 2017;2017:8403184. PMC5682909, Figure 2

The roles of TSP-1 in diverse pathological processes. TSP-1 interacting with CD47 or CD36 suppressed VEGF-induced angiogenesis to inhibit NO signaling pathway. Moreover, TSP-1 binding to CD36 or CD47 induced apoptosis. TSP-1 exerted proinflammatory effect by elevating the levels of IL-6. However, TSP-1 played an anti-inflammatory role by regulating TGF-β and inhibiting NO-mediated vascular cell responses. In addition, TSP-1 mediated fibrosis through a TGF-β signaling pathway.
